Organism: Homo sapiens

Steps (the source gives no order; links and order are inferred where one step's product is used by another):

Reaction 1: Transport
Reaction: PI3K Class IB family {active} [plasma membrane] -> PI3K Class IB family {active} [cytoplasm]
Where:
  PI3K Class IB family {active} = any of PI3K-gamma/p101, PI3K-gamma/p84
  PI3K-gamma/p84 = complex of PI3Kgamma (PIK3CG), p84 (PIK3R6)
Next: step 2

Reaction 2
Reaction: MEK1 (MAP2K1) -> MEK1 (MAP2K1) {active, O-phospho-L-serine at 218, O-phospho-L-serine at 222}
Compartment: cytoplasm
Catalyst: PI3K Class IB family {active}
Evidence (PubMed): 9765155
Next: step 3

Reaction 3
Reaction: Erk2 (MAPK1) -> Erk2 (MAPK1) {active, O-phospho-L-threonine at 185, O4'-phospho-L-tyrosine at 187}
Compartment: cytoplasm
Catalyst: MEK1 (MAP2K1) {active, O-phospho-L-serine at 218, O-phospho-L-serine at 222}
Evidence (PubMed): 9765155

Reaction 4: Complex assembly
Reaction: PI3K Class IB family {active} [plasma membrane] + PDE3B {active} -> PI3K Class IB/PDE3B {active} [plasma membrane]
Where:
  PI3K Class IB/PDE3B {active} = complex of PDE3B, PI3K Class IB family
  PI3K Class IB family = any of PI3K-gamma/p101, PI3K-gamma/p84
Next: cAMP biosynthetic process

Participating genes (5): MAP2K1, MAPK1, PDE3B, PIK3CG, PIK3R6

These steps make up the pathway: Class IB PI3K non-lipid kinase events
NCI-Nature Pathway Interaction Database pi3kcibpathway

Outcomes:
- cAMP biosynthetic process: negative regulators: PI3K Class IB/PDE3B {active}